Selenocysteinyl-tRNA(Sec) biosynthesis in Shewanella sp. (strain MR-7)

Class: Aminoacyl-tRNA biosynthesis

Sub-pathway: L-seryl-tRNA(Sec) from L-serine and tRNA(Sec)
Step 1 of 1: Serine--tRNA ligase, gene serS (Shewmr7_2009), UniProt Q0HV57, EC 6.1.1.11
  tRNA(Ser) + L-serine + ATP = L-seryl-tRNA(Ser) + AMP + diphosphate + H(+) [RHEA:12292]
  tRNA(Sec) + L-serine + ATP = L-seryl-tRNA(Sec) + AMP + diphosphate + H(+) [RHEA:42580]
  Location: Cytoplasm
  Function: Catalyzes the attachment of serine to tRNA(Ser). Is also able to aminoacylate tRNA(Sec) with serine, to form the misacylated tRNA L-seryl-tRNA(Sec), which will be further converted into selenocysteinyl-tRNA(Sec).
  Evidence for the pathway: by sequence model
